SP7 (Sp7 transcription factor)
Signalling relations curated in SPIKE. Organism: Homo sapiens.

- Upstream: RIOX1 inhibits (-) SP7 by transcription regulation [Sinha 2010, PMID 19927124]
- Interacts with: RIOX1 (IP) [PMID 19927124]